An enzyme

[Reaction]
  S-adenosyl-L-methionine + a bacteriochlorophyllide d = S-adenosyl-L-homocysteine + a bacteriochlorophyllide c

[Reactions in KEGG]
  Bacteriochlorophyllide d + S-Adenosyl-L-methionine <=> Bacteriochlorophyllide c + S-Adenosyl-L-homocysteine (R09063)

[Substrates]
  S-adenosyl-L-methionine; bacteriochlorophyllide d

[Products]
  S-adenosyl-L-homocysteine; bacteriochlorophyllide c

[Pathways]
  Porphyrin metabolism (map00860)
  Biosynthesis of secondary metabolites (map01110)

Name of this enzyme: bacteriochlorophyllide d C-20 methyltransferase
EC 2.1.1.333
Class: Transferases > Transferring one-carbon groups > Methyltransferases
Systematic name: S-adenosyl-L-methionine:bacteriochlorophyllide-d C-20 methyltransferase
Also called: bchU (gene name)

[Comment]
  The enzyme, found in green sulfur bacteria (Chlorobiaceae) and green flimentous bacteria (Chloroflexaceae), catalyses the methylation of the C-20 methine bridge position in bacteriochlorophyllide d, forming bacteriochlorophyllide c.

[Orthologs]
  bacteriochlorophyllide d C-20 methyltransferase (bchU, K13604)

[History]
  EC 2.1.1.333 created 2016

[References]
  Maresca JA et al. The bchU gene of Chlorobium tepidum encodes the c-20 methyltransferase in bacteriochlorophyll c biosynthesis. J Bacteriol 186:2558-66 (2004) PMID:15090495
